Complex: Larval serum protein complex
Organism: Drosophila melanogaster
Complex Portal accession: CPX-2224
Also called: LSP1 complex

Storage protein complex which may serve as nutrient reserves to support metamorphosis and reproduction in feeding larvae

Gene Ontology: larval serum protein complex (GO:0005616); nutrient reservoir activity (GO:0045735)

Components:
1. Lsp1alpha (Larval serum protein 1 alpha chain, UniProt P11995)
2. Lsp1beta (Larval serum protein 1 beta chain, UniProt P11996)
3. Lsp1gamma (Larval serum protein 1 gamma chain, UniProt P11997)

Evidence: biological system reconstruction evidence based on inference from background scientific knowledge used in manual assertion (ECO:0005547)
References: PMID 410643, PMID 1703957